UDP-N-acetyl-alpha-D-glucosamine biosynthesis in Saccharomyces cerevisiae (strain JAY291) (Baker's yeast)

Class: Nucleotide-sugar biosynthesis

Sub-pathway: alpha-D-glucosamine 6-phosphate from D-fructose 6-phosphate
Step 1 of 1: Putative glutamine--fructose-6-phosphate aminotransferase [isomerizing], gene C1Q_01026, UniProt C7GL41, EC 2.6.1.16
  D-fructose 6-phosphate + L-glutamine = D-glucosamine 6-phosphate + L-glutamate [RHEA:13237]
